IL6ST
Organism: Homo sapiens
Protein name: Interleukin-6 receptor subunit beta

Receptors in cell-cell communication lists:
EPOR (Erythropoietin receptor): listed by Cellinker (via LIANA)
ERBB2 (Receptor tyrosine-protein kinase erbB-2): listed by Cellinker (via LIANA)
ERBB3 (Receptor tyrosine-protein kinase erbB-3): listed by Cellinker (via LIANA)
VSIG10 (V-set and immunoglobulin domain-containing protein 10): listed by Cellinker (via LIANA)